A KEGG ortholog group

Functional classification:
KEGG Orthology (KO) > Brite Hierarchies > Viral protein families > Viral proteins
Enzymes > 2. Transferases > 2.7  Transferring phosphorus-containing groups > 2.7.4  Phosphotransferases with a phosphate group as acceptor > 2.7.4.13  (deoxy)nucleoside-phosphate kinase
Viral proteins > dsDNA viruses (phages) > Escherichia phage

Name of this ortholog: Demerecviridae deoxynucleoside-5'-monophosphate kinase
KEGG ortholog K21500
Symbol: dnk
EC: 2.7.4.13

References:
Mikoulinskaia GV et al. Identification, cloning, and expression of bacteriophage T5 dnk gene encoding a broad specificity deoxyribonucleoside monophosphate kinase (EC 2.7.4.13). Protein Expr Purif 33:166-75 (2004) doi:10.1016/j.pep.2003.07.006
